Reaction: NADH + H+ + O2 + Vanillate <-> NAD+ + H2O + Formaldehyde + 3,4-Dihydroxybenzoate (SABIO-RK)